Automatic matches of the figure's words to Homo sapiens gene names (unchecked): TLR4, IL6, ACE2

Caption: Toll-like receptor 4 (TLR4) activation in the Severe Acute Respiratory Syndrome Coronavirus 2 (SARS-CoV-2) infection. This illustration shows the postulated mechanism underlying the immune response following the immune system manifestation facing the viral infection. People with obesity, diabetes, hypertension, and cardiovascular diseases have a higher probability to develop severe COVID-19. Once infected (STEP 1) by SARS-CoV-2, the virus replicates by the ACE2 pathway (STEP 2). The spike protein from SARS-CoV-2 then binds to TLR4 triggering (STEP 3) a transmembrane stimulus in different cells in the body, culminating with a sharp release of TNF-α, and IL-6 (cytokine storm).
Paper: Is Toll-like receptor 4 involved in the severity of COVID-19 pathology in patients with cardiometabolic comorbidities?. Simone Cristina Soares Brandão, et al. Cytokine Growth Factor Rev. 2021 Apr;58:102-110. PMC7505161, F3
Pathway figure: Toll-like receptor 4 (TLR4) activation in the Severe Acute Respiratory Syndrome Coronavirus 2 (SARS-CoV-2) infection
